Characterization and Roles of Membrane Lipids in Fatty Liver Disease
Characterization and Roles of Membrane Lipids in Fatty Liver Disease. Morgan Welch, et al. Membranes (Basel). 2022 Apr;12(4):410. PMC9025760, F2

Model for phosphatidylcholine (PC)/phosphatidylethanolamine (PE)-induced fatty liver disease. Light blue, red, and dark blue are three different PE/PC membrane disruption pathways. Light blue shows the effects of a low choline diet, which significantly lowers intracellular PC levels due to lack of its primary reactant. The liver will try to compensate for this lowering by increasing extracellular PE. Red shows the effects of disrupting the PEMT pathway, which significantly decreases TAG secretion and increases TAG intracellular accumulation. Dark blue shows the effects of silencing the expression of mitochondrial protein Mfn2. In the ER, PS is converted to PE, which is then sent into the mitochondria for modification to PC. Knocking out this membrane protein causes a NAFLD/NASH phenotype due to the halting of PE and PC creation. All three disruptions upset the intracellular PE/PC ratio, which in turn causes membrane destabilization.

Automatic matches of the figure's words to Homo sapiens gene names (unchecked): MFN2, PEMT, PC
Automatic matches of the figure's words to Mus musculus gene names (unchecked): Mfn2, Ps, Pemt, pc, Tag
